Regulator: EIF4A3 (eukaryotic translation initiation factor 4A3)
Species: Homo sapiens
Database: CollecTRI2
Regulator class: candidate transcription cofactor
Content: signed links from curated resources and from text mining of abstracts (ExTRI2); counts in brackets are statements of an increase or a decrease

Activated targets (11):
- MMP9 (matrix metallopeptidase 9): ExTRI2 (2 up, 0 down); PMID 30470262
- SDC1 (syndecan 1): ExTRI2 (2 up, 0 down); PMID 37121557
- CCND1 (cyclin D1): ExTRI2; PMID 35038081
- PTK2 (protein tyrosine kinase 2): ExTRI2; PMID 37121557
- MARCKS (myristoylated alanine rich protein kinase C substrate): ExTRI2; PMID 37586467
- SIRT1 (sirtuin 1): ExTRI2; PMID 37865306
- TFRC (transferrin receptor): ExTRI2; PMID 37352916
- VEGFA (vascular endothelial growth factor A): ExTRI2; PMID 36242722
- CCNB1 (cyclin B1): ExTRI2 (2 up, 0 down); PMID 35038081
- TLR4 (toll like receptor 4): ExTRI2 (2 up, 0 down); PMID 36658449
- BNIP3 (BCL2 interacting protein 3): ExTRI2 (2 up, 0 down); PMID 31923741

Repressed targets (1):
- SERPINE2 (serpin family E member 2): ExTRI2; PMID 37831180

Targets with no sign in the literature, given a positive sign by the database's default rules (2):
- FSHB (follicle stimulating hormone subunit beta): ExTRI2; PMID 18480465
- TP53 (tumor protein p53): ExTRI2; PMID 34348895
